Examples of the predicted pairs taken from
Supervised de novo reconstruction of metabolic pathways from metabolome-scale compound sets. Masaaki Kotera, et al. Bioinformatics. 2013 Jul 1;29(13):i135-i144. PMC3694648, F6

Examples of the predicted pairs taken from . The chemical transformation patterns in pairs (A–C) are already known and described in KEGG reactant pairs (Note that these reactions are not known, but the transformation patterns are known), whereas pairs (D–I) have unknown patterns. (A) C-C bond accompanied with secondary alcohol group is degraded and forms an aldehyde group, which is a reaction typically found in EC sub-subclass 4.1.2 (aldehyde-lyases). (B) C-S bond in disulfide bond is degraded and forms an S-mercapto group, which is found in EC sub-subclass 4.4.1 (carbon-sulfur lyases). (C) This chemical transformation pattern is found in many reactions in EC 2.4.1 (glycosyltransferases) and EC 3.2.1 (glycosidases). (D) This pattern is not found in known reactions. At the first sight, this pair may look like two steps of methylation/demethylation (EC 2.1.1) or intramolecular transfer of a methyl group (part of EC 5.4). With closer investigations of Isoquinoline alkaloid biosynthesis pathway (map00950, which these compounds belong to), it looks more natural to occur the two steps of metylenedioxy ring formation/cleavage (EC 1.14.21 or 1.21.3) because some metylenedioxy ring formation reactions are known to take place in this pathway. However, in any case, methylation and metylenedioxy ring formation occurs in the context of biosynthesis, whereas demethylation and metylenedioxy ring cleavage occurs in the context of biodegradation. In that sense, this compound–compound pair may be an example of false positives when taking account of the reaction flow in the pathway level. (E) This compound–compound pair may look intramolecular transfer of a hydroxy group, which is typically found in EC 5.4.4 (hydroxymutases), but the transfer of hydroxy group from a position to another in an aromatic ring is not found in any known reactions stored in KEGG. This pair may be another example of false positives because the substitution of hydroxy group in aromatic ring is much harder to occur than the addition of hydroxy group. It is known that some anaerobic bacteria have 4-hydroxybenzoyl-CoA reductase (EC 1.3.7.9) that catalyzes the substitution of hydroxy group in aromatic ring. However, we assume it would be hard to catalyze intramolecular transfer of hydroxy group in substituted aromatic ring. (F) Although there are many varieties of hydroxylases (part of EC 1.14), there is no known pattern to produce hydroxyl amine from amide group. (G) For this reaction to occur, there need to be more than one reaction steps, and an important step would be similar to EC 4.1.2 (aldehyde-lyases). (H) There are similar EC 2.3.3 (acyl transferases) reactions in polyketide synthesis. (I) Some of EC 1.2.3 (oxidases) catalyze similar reactions
